S-adenosyl-L-methionine biosynthesis in Ralstonia pickettii (strain 12J)

Class: Amino-acid biosynthesis

Sub-pathway: S-adenosyl-L-methionine from L-methionine
Step 1 of 1: S-adenosylmethionine synthase, gene metK (Rpic_0036), UniProt B2UD22, EC 2.5.1.6
  L-methionine + ATP + H2O = S-adenosyl-L-methionine + phosphate + diphosphate [RHEA:21080]
  Cofactors: Mg(2+), K(+)
  Location: Cytoplasm
  Function: Catalyzes the formation of S-adenosylmethionine (AdoMet) from methionine and ATP. The overall synthetic reaction is composed of two sequential steps, AdoMet formation and the subsequent tripolyphosphate hydrolysis which occurs prior to release of AdoMet from the enzyme.
  Evidence for the pathway: by sequence model
